TENT4A: pathway-derived functional interactions
Reactome functional interaction network. Organism: Homo sapiens.

- TENT4A is functionally linked, without direction, to [same complex] C1D, DIS3, EXOSC1, EXOSC10, EXOSC2, EXOSC3, EXOSC4, EXOSC5, EXOSC6, EXOSC7, EXOSC8, EXOSC9, MPHOSPH6, MTREX, ZCCHC7.